Substance interaction with the pulmonary resident cell membrane components leading to pulmonary fibrosis (part 2 of 2)
KE4 --> KE5; Relationship 1706 | Activation of a Th2 response is known to activate lung fibroblasts. Research by Hashimoto et al. 2001, indicates that the Th2 cytokines IL-4 and IL-13 induce differentiation of human fibroblasts to myofibroblasts. Furthermore, IL-13 has been shown to directly activate TGF-β in vivo, and lead to pulmonary fibrosis. | Empirical Support: High. There is a plethora of dose and time response evidence which shows that Th2 cytokines induce the activation and proliferation of fibroblasts. (Hashimoto et al., 2001; Lee et al., 2001)
KE5 --> KE6; Relationship 2625 | While it is difficult to show the accumulation and incorporation of ECM in vitro, the levels of soluble collagen can be assessed. Many publications have reported secretion of soluble matrix components by activated myofibroblasts. For example, research by Li et al. 2017, has shown that soluble cadmium can induce fibrosis in mice, and that in vitro treatment of fibroblasts with cadmium induces expression of α-SMA (hallmark of myofibroblasts), as well as soluble collagen. | Empirical Support: High. It is generally accepted knowledge that activated myofibroblasts are collagen secreting cells. (Blaauboer et al., 2014; Hinz, 2016a; Li et al., 2017)
KE6 --> AO; Relationship 1629 | Pulmonary fibrosis results from excessive accumulation of collagen and ECM in the lungs, in the context of prolonged inflammation, injury, and an aberrant healing response. IPF is the most common form in humans, with a poor prognosis overall. | Empirical Support: High. Excessive ECM deposition is the defining characteristic of pulmonary fibrosis, and the evidence to support this relationship is unequivocal. (Meyer, 2017; Thannickal et al., 2004; Williamson et al., 2015; Zisman et al., 2005)

Known modulating factors:
Modulating Factor (MF) | Influence or Outcome | KER(s) involved
| |

Quantitative considerations:
The presented AOP is mostly qualitative and additional studies are needed to support the essentiality of the KEs and to build KERs. However, it is important to note that it is difficult to experimentally demonstrate the relevance of earlier KEs to the end outcome of fibrosis because of the redundancy in pathways involved. The mode or type of interactions between the resident cell membrane and a substance is dependent on the specific physical-chemical characteristics of the substance (e.g. for NMs, aspect ratio, crystallinity, persistence, surface charge, size, etc.). There has been an attempt to determine quantitatively the dose at which the events in AOP 173 are induced with respect to CNTs (Labib et al., 2016; reproduced below). In this manuscript, researchers applied global transcriptomic analysis and BMD modelling to determine the dose at which the MIE, KE1, KE2, KE4, KE5, and KE6 are induced using samples from three separate studies and compared the results to the apical BMD of the AO of pulmonary fibrosis. From the results shown, it can be seen that the BMD intervals of transcriptional pathway induction for each KE largely overlap but are representative of the BMD of AO induction. These results serve to highlight the parallel nature of the KEs in AOP 173, with many of the events occurring concurrently in addition to occurring sequentially.
Quantitative concordance table for AOP 173 KERs. Data is reproduced from Labib et al., 2016 (Figure 4., Additional file 4: Table S3). CNT: carbon nanotube. N/A: Not assessed
Stressor | Species | Time Point | MIEa (1495) | KE1a (1496) | KE2a (1497) | KE3 (1498) | KE4a (1499) | KE5a (1500) | KE6a (68) | AO (1458)
Mitsui 7 CNT | Mouse | 24 Hr | 4 – 9 | 3 - 7 | 9 – 13 | N/A | 5 – 11 | 10 – 21 | 9 – 13 | N/A
Mitsui 7 CNT | Mouse | 3 / 7 day | 11 – 22 | 6 – 22 | 14 – 24 | N/A | 9 – 16 | 15 – 26 | 17 – 34 | N/A
Mitsui 7 CNT | Mouse | 28 day | No Effect | 14 – 26 | 36 – 51 | N/A | 14 – 26 | 11 – 20 | No Effect | N/A
Mitsui 7 CNT | Mouse | 56 day | N/A | N/A | N/A | N/A | N/A | N/A | N/A | 14 – 27b
NRCWE-026 CNT | Mouse | 24 Hr | No effect | 8 – 15 | 20 – 37 | N/A | 8 – 15 | 21 – 39 | No Effect | N/A
NRCWE-026 CNT | Mouse | 3 / 7 day | 16 – 28 | 16 – 27 | 19 – 33 | N/A | 15 – 24 | 16 – 26 | 19 – 36 | N/A
NRCWE-026 CNT | Mouse | 28 day | No Effect | No Effect | No Effect | N/A | 12 – 20 | No Effect | No Effect | N/A
NM-401 CNT | Mouse | 24 Hr | No Effect | 3 – 20 | 8 – 22 | N/A | 8 – 22 | 13 – 22 | 18 – 29 | N/A
NM-401 CNT | Mouse | 3 / 7 day | 11 - 17 | 12 - 19 | 12 - 20 | N/A | 7 - 20 | 14 - 22 | 13 – 21 | N/A
NM-401 CNT | Mouse | 28 day | 20 - 37 | 17 - 28 | No Effect | N/A | No Effect | 13 - 21 | 18 – 31 | N/A
a: BMD (Benchmark dose lower confidence (BMDL)) intervals in µg / lung based on transcriptional pathway induction.
b: BMDL – BMD interval in µg / lung based on alveolar thickness.
The MIE of substance interaction with the lung cell membrane is intentionally kept broad and vague, to reflect the many interactions pro-fibrotic substances can have with the plasma membrane of cells. The presented AOP, while applicable to both soluble and persistent stressors, is specifically applicable to substances which induce fibrosis through immune responses. NMs are a group of such substances, which interact with organisms and cells via a dynamic biomolecular corona that is dependant on the biological microenvironment. While great strides have been made in recent years to characterize and understand this corona and how it impacts cellular recognition, further research is needed in order to accurately describe the specific interactions necessary for the initiation of fibrosis pathogenesis. Indeed, this is also true for model soluble stressors such as bleomycin, for which cellular binding and uptake is incompletely understood.
The specific mediators involved in the first KE (KE1; Event 1496), and the threshold necessary for progression to subsequent KEs is incompletely understood. KO models have shown that ablation of alarmins, such as IL-1, changes the initial trajectory of pulmonary fibrosis, however, compensation from other pathways makes it difficult to determine its essentiality to the end pathogenesis.
In addition, other factors and events such as chronic lung inflammation, oxidative stress and macrophage polarization are suggested to play an important role in the progression of the disease trajectory. These events are not included as KEs in the main AOP because chronic lung inflammation defines temporality of the inflammation process and at present, sensitive markers that distinguish between acute and chronic inflammation are not available. Similarly, the role of ROS and oxidative stress in potentiating pulmonary fibrosis is also ambiguous. Many pro-fibrotic substances induce the formation of ROS and subsequent oxidative stress, as do many non-fibrotic stressors. While it is hard to deny that ROS and oxidative stress serve an important role in fibrosis by increasing cellular injury, potentiating an environment of chronic inflammation & damage, and activation of pro-fibrotic factors like TGF-β1, a causal relationship between the two has not been established. Furthermore, antioxidant treatment in IPF patients has been largely unsuccessful, indicating a lack of knowledge of the specific redox mechanisms involved. Recent research has indicated a potential role of specific redox mechanisms, such as mitochondrial ROS and nitrogen oxides derived ROS; however, further research is needed to elucidate their role in potentiating pulmonary fibrosis. The development of newer fibrosis model systems that can better capitulate the human condition will assist in clarifying this aspect. Lastly, many studies show influence of macrophage polarization in lung fibrosis; however, collective evidence supporting its inclusion as a main KE in the AOP is lacking.
Given their influence on the progression and prognosis of the disease, the three events are described in detail below and depicted in a schematic in relation to this AOP. As the new data becomes available, these events will be used to connect multiple AOPs in a network and develop necessary KEs and KERs, respectively.
Chronic Inflammation:
In the presence of continuous stimulus (e.g., presence of biopersistent toxic fibres such as asbestos, MWCNTs) or following repeated stimulus (e.g., repeated exposure to silica or coal dust), the ensuing lung cell injury fuels the inflammatory mechanisms leading to accumulation of immune cells, prolonged inflammation and aggravated tissue damage. This sustained and perpetuated immunological response is termed as chronic inflammation. During this phase, active inflammation, tissue injury and destruction, and tissue repair processes proceed in tandem. Thus, the causative substance must contain unique physical-chemical properties that grant the material biopersistance in the pulmonary environment or the pulmonary system has to be repeatedly exposed to the same substance that perpetuates the tissue injury leading to loss of ACM. Although, increases in number of neutrophils are observed during chronic inflammation, mononuclear phagocytes (circulating monocytes, tissue macrophages) and lymphoid cells mark this phase. The macrophages, components of mononuclear phagocyte system, are the predominant cells in chronic inflammation. Activated macrophages release a variety of cytokines, chemokines, growth factors, and ROS that, which when uncontrolled, lead to extensive tissue injury. The other types of inflammatory cells involved in chronic inflammation include eosinophils in allergen-induced lung fibrosis, lymphocytes and epithelial cells. Chronic inflammation exists to potentiate the KEs associated with inflammation and tissue injury, rather than acting as a separate KE itself.
Knockdown and KO models have shown that attenuation of the inflammatory response also attenuates the downstream fibrotic phenotype. Compensation from other inflammatory pathways makes complete abrogation of this response difficult. Furthermore, the essentiality of chronic inflammation leading to fibrotic phenotypes like IPF is questionable, as treatment with anti-inflammatory agents like corticosteroids does not have substantial benefits for patients. (Strieter and Mehrad, 2009; Ueha et al., 2012; Wilson and Wynn, 2009).
Oxidative stress (KE1392)
In KE1392 (AOPwiki), ‘Oxidative stress’ is described as an imbalance in the production of ROS and antioxidant defenses. High levels of oxidizing free radicals can be very damaging to cells and molecules within the cell. As a result, the cell has important defense mechanisms to protect itself from ROS. For example, Nrf2 is a transcription factor and master regulator of the oxidative stress response. During periods of oxidative stress, Nrf2-dependent changes in gene expression are important in regaining cellular homeostasis (Nguyen, et al. 2009) and can be used as indicators of the presence of oxidative stress in the cell. In the context of pulmonary fibrosis, oxidative stress potentiates the inflammatory response (KE1-2) and injury to the respiratory epithelium (KE3), and contribute to the differentiation and activation of myofibroblasts (KE5). The exact species of ROS, the specific cell types, and the perturbed oxidative stress related pathways vary depending on the type of pulmonary fibrosis, and even among different human patients suffering from the same fibrosing disease (ex. IPF). Increased levels of ROS have been shown to activate TGF-β1 and induce apoptosis of AECs. Furthermore, oxidative stress induces secretion of pro-inflammatory mediators (mitochondrial DNA, Nalp3 inflammasome-related molecules) from the injured epithelium as well as from resident immune cells like macrophages. This potentiates additional recruitment of immune cells to the site of injury, further compounding the inflammatory response, and inducing further production of ROS by effector cells like neutrophils. Clinical studies in IPF patients have consistently found higher levels of ROS biomarkers in the BALF, serum, as well as in exhaled condensate. Furthermore, increases in ROS and oxidative stress are associated with BO, a fibrosing disease of the bronchioles instead of the alveolar tissue. While there is strong evidence for the involvement of ROS in the pathogenesis of pulmonary fibrosis, it acts to potentiate multiple KEs rather than acting as a key event itself. Oxidative stress is both causative and the consequence of observed responses in a feedforward type mechanism.
Multiple studies using knockdown and KO mammalian models have shown that oxidative stress is involved in the development of pulmonary fibrosis. However, its essentiality in its pathogenesis is not conclusive, as antioxidant treatment offers no significant benefit in patients with IPF, the most common type of pulmonary fibrosis in humans. Furthermore, uncertainties remain concerning the exact molecular mechanisms underlying oxidative stress in the context of pulmonary fibrosis. (Checa and Aran, 2020; Cheresh et al., 2013; Dostert et al., 2008; Madill et al., 2009ab; Veith et al., 2019; https://aopwiki.org/aops/411; https://aopwiki.org/aops/424; https://aopwiki.org/aops/425).
Macrophage polarization
Depending on the lung microenvironment (damaged cells, microbial products, activated lymphocytes), the precursor monocytes differentiate into distinct types of macrophages. Classically activated (M1) macrophages and alternatively activated (M2) macrophages are the important ones to consider in the context of this AOP. The M1 macrophages produce high levels of pro-inflammatory cytokines, mediate resistance to pathogens, induce generation of high levels of ROS and reactive nitrogen species, and Th type 1 (Th1) responses. M1 macrophages produce IL-1, IL-12, IL-23 and induce Th1 cell infiltration and activation. The M2 macrophages secrete anti-inflammatory mediators, by which they play a role in regulation of inflammation. M2 polarization is mediated by Th2 cytokines such as IL-4 and IL-13, which in turn, promotes M2 activation. M2 macrophages express immunosuppressive molecules such as IL-10, Arginase (Arg)-1 and -2, which suppress the induction of Th1 cells that produce the anti-fibrotic cytokine IFN-γ The activity of M2 is associated with tissue remodelling, immune regulation, tumor promotion, tissue regeneration and effective phagocytic activity.
Inhibition of M2 polarization through genetic depletion of surface receptors such as MARCO, attenuates the fibrotic phenotype. Depletion of interstitial macrophages bearing the M2 phenotype has been shown to block radiation-induced lung fibrosis. (Meziani et al., 2018; Murthy et al., 2015; Stahl et al., 2013).
Schematic depicting how chronic inflammation, oxidative stress and macrophage polarization connect to the main KEs in the AOP 173 through feedback loop. MIE: Molecular Initiating Event. KEs: Key Events. AO: Adverse Outcome.

Potential applications:
This AOP is applicable to occupational exposures as lung fibrosis is frequently observed in miners and welders exposed to metal dusts.
Pulmonary fibrosis is a progressive debilitating disease with no cure. A number of environmental and occupational agents, such as CS, agriculture or farming, wood dust, metal dust, stone and sand dust, play a causative role in the development of lung fibrosis. More recently, laboratory experiments in animals have shown that exposure to NMs, novel technology-enabled materials of sophisticated properties induce lung fibrosis. Fibrosis also develops in other organs (skin, liver, kidney, heart and pancreas) and the underlying mechanisms are similar. Thus, this AOP is applicable to screening of a broad group of suspected inhalation toxicants and allows the development of in silico and in vitro testing strategies for chemicals suspected to cause inhalation toxicity. Indeed, recent efforts aimed at collating all AOPs with potential relevance to NM risk assessment has led to the production of an AOP network which identified shared KEs of relevance to multiple AOs (Halappanavar et al., 2020). From this list, KE1 and KE2 from this AOP are among the most commonly shared between the various AOPs in the network. Shared KEs such as these can be prioritized for in vitro bio-assay development and tier-1 testing strategies. In a recent review, AOP 173 was used as a case study to define a testing strategy consisting of a slew of targeted bio-assay alternatives that can be used to screen for the in vivo occurrence of a number of the contained KEs (Halappanavar et al., 2021). These recent efforts serve to highlight the utility of AOP 173 in guiding the development of rapid screening strategies as well as research recommendations spanning across multiple AOPs with shared events.
This AOP is also currently being used by the various European Union nano research consortia to inform the design and development of relevant in vitro and in silico models for screening, prioritising, and assessing the potential of NMs to cause inhalation hazard. Specifically, this AOP has recently informed the development of a Nano Quantitative Structure Activity Relationship (NanoQSAR) model of CNT induced pulmonary inflammation, which found that the transcriptional response is associated with the aspect ratio of the nano fibres (Jagiello et al., 2021). Furthermore, this AOP can also inform the creation of biomarkers for fibrosis, such as the preliminary 17-gene pro-fibrotic biomarker panel, which was produced using global transcriptional datasets from mice exposed to CNTs (Rahman et al., 2020). Although in a preliminary stage, this signature composed of 17 genes can be used to assess the response of the MIE (Event 1495), KE1 (Event 1496), KE2 (Event 1497), KE4 (Event 1499), and KE5 (Event 1500), based on the differential expression of key bioinformatics-informed transcripts.
Given the fact that a number of pharmacological agents and allergens cause fibrosis via a similar mechanism; the mechanistic representation of the lung fibrotic process in an AOP format, clearly identifying the individual KEs potentially involved in the disease process, enables visualisation of the possible avenues for therapeutic interference in humans.
Confidence in the AOP
Mechanistically, there is enough evidence to support the occurrence of each individual KE in the process of lung fibrosis as described. There is also enough evidence to support each KERs. However, as mentioned earlier, the early KEs constitute an organism's defence system and thus exhibit high heterogeneity in the signalling pathways and biological networks involved. Therefore, the results of the essentiality experiments may show incongruence based on the individual protein, gene or pathway selected for intervention.
How well characterised is the AOP?
The AO is established and there is some quantitative data for some stressors.
How well are the initiating and other key events causally linked to the outcome?
The occurrence of each individual KE in the process leading to lung fibrosis is well accepted and established. However, individual studies mainly focus on a single KE and its relationship with the end AO. Quantitative data to support individual KERs is scarce.
What are the limitations in the evidence in support of the AOP?
As described earlier, attempts have been made to establish an in vitro model to predict the occurrence of fibrosis. However, the model has not been validated for screening the potential fibrogenic substances; the model has been used to identify drug targets that can effectively inhibit the progression to fibrosis (Chen et al., 2009). This is mainly due to the inability to accurately capture the responses induced by different cell types involved, and the intricate dynamics between the cell types, biological pathways and the biomolecules involved. Studies conducted to date have mainly focussed on the AO.
Is the AOP specific to certain tissues, life stages/age classes?
Fibrosis is a disease that affects several organ systems in an organism including lung, liver, heart, kidney, skin, and eye. The hallmark events preceding the end AO are similar to the one described here for lung fibrosis and involve similar cell types and biomolecules. Thus, the AOP can be extended to represent fibrosis in other organs. An AOP for liver fibrosis already exists and the KE 68 (collagen, accumulation) is shared by several fibrosis-related AOPs. The AOP is mainly applicable to adults as evidence to support applicability to different life stages is lacking. Lung fibrosis is thought to be a disease of male subjects. The early inflammatory KEs represented in this AOP constitute functional changes that describe inflammation in general. Several diseases are known to be mediated by inflammation and thus, early KEs in this AOP can be extended to any study investigating inflammation mediated AOs.
Are the initiating and key events expected to be conserved across taxa?
The events and pathways captured in this AOP are suggested to be conserved across different species and the process itself is influenced by the physical-chemical properties of the toxic substance.

References:
- Adams TN, Butt YM, Batra K, Glazer CS. Cobalt related interstitial lung disease. Respir Med. 2017 Aug;129:91-97. doi: 10.1016/j.rmed.2017.06.008.
- Agency for Toxic Substances and Disease Registry. Toxicological Profile for Asbestos. ATSDRs Toxicological Profiles. 2001. doi:10.1201/9781420061888_ch34
- Andersson-Sjöland A, de Alba CG, Nihlberg K, Becerril C, Ramírez R, Pardo A, Westergren-Thorsson G, Selman M. Fibrocytes are a potential source of lung fibroblasts in idiopathic pulmonary fibrosis. Int J Biochem Cell Biol. 2008;40(10):2129-40. doi: 10.1016/j.biocel.2008.02.012.
- Arnoldussen YJ, Anmarkrud KH, Skaug V, Apte RN, Haugen A, Zienolddiny S. Effects of carbon nanotubes on intercellular communication and involvement of IL-1 genes. J Cell Commun Signal. 2016 Jun;10(2):153-62. doi: 10.1007/s12079-016-0323-0.
- Assad N, Sood A, Campen MJ, Zychowski KE. Metal-Induced Pulmonary Fibrosis. Curr Environ Health Rep. 2018 Dec;5(4):486-498. doi: 10.1007/s40572-018-0219-7.
- Barkauskas CE, Noble PW. Cellular mechanisms of tissue fibrosis. 7. New insights into the cellular mechanisms of pulmonary fibrosis. Am J Physiol Cell Physiol. 2014 Jun 1;306(11):C987-96. doi: 10.1152/ajpcell.00321.2013.
- Barlo NP, van Moorsel CH, Ruven HJ, Zanen P, van den Bosch JM, Grutters JC. Surfactant protein-D predicts survival in patients with idiopathic pulmonary fibrosis. Sarcoidosis Vasc Diffuse Lung Dis. 2009 Jul;26(2):155-61.
- Bateman ED, Turner-Warwick M, Adelmann-Grill BC. Immunohistochemical study of collagen types in human foetal lung and fibrotic lung disease. Thorax. 1981 Sep;36(9):645-53. doi: 10.1136/thx.36.9.645.
- Behzadi S, Serpooshan V, Tao W, Hamaly MA, Alkawareek MY, Dreaden EC, Brown D, Alkilany AM, Farokhzad OC, Mahmoudi M. Cellular uptake of nanoparticles: journey inside the cell. Chem Soc Rev. 2017 Jul 17;46(14):4218-4244. doi: 10.1039/c6cs00636a.
- Bhalla DK, Hirata F, Rishi AK, Gairola CG. Cigarette smoke, inflammation, and lung injury: a mechanistic perspective. J Toxicol Environ Health B Crit Rev. 2009 Jan;12(1):45-64. doi: 10.1080/10937400802545094.
- Blaauboer ME, Boeijen FR, Emson CL, Turner SM, Zandieh-Doulabi B, Hanemaaijer R, Smit TH, Stoop R, Everts V. Extracellular matrix proteins: a positive feedback loop in lung fibrosis? Matrix Biol. 2014 Feb;34:170-8. doi: 10.1016/j.matbio.2013.11.002.
- Blum JL, Rosenblum LK, Grunig G, Beasley MB, Xiong JQ, Zelikoff JT. Short-term inhalation of cadmium oxide nanoparticles alters pulmonary dynamics associated with lung injury, inflammation, and repair in a mouse model. Inhal Toxicol. 2014 Jan;26(1):48-58. doi: 10.3109/08958378.2013.851746.
- Borthwick LA, Parker SM, Brougham KA, Johnson GE, Gorowiec MR, Ward C, Lordan JL, Corris PA, Kirby JA, Fisher AJ. Epithelial to mesenchymal transition (EMT) and airway remodelling after human lung transplantation. Thorax. 2009 Sep;64(9):770-7. doi: 10.1136/thx.2008.104133.
- Boyles MS, Young L, Brown DM, MacCalman L, Cowie H, Moisala A, Smail F, Smith PJ, Proudfoot L, Windle AH, Stone V. Multi-walled carbon nanotube induced frustrated phagocytosis, cytotoxicity and pro-inflammatory conditions in macrophages are length dependent and greater than that of asbestos. Toxicol In Vitro. 2015 Oct;29(7):1513-28. doi: 10.1016/j.tiv.2015.06.012.
- Brass DM, Palmer SM. Models of toxicity of diacetyl and alternative diones. Toxicology. 2017 Aug 1;388:15-20. doi: 10.1016/j.tox.2017.02.011.
- Brown DM, Kinloch IA, Bangert U, Windle AH, Walter DM, Walker GS, et al. An in vitro study of the potential of carbon nanotubes and nanofibres to induce inflammatory mediators and frustrated phagocytosis. Carbon. 2007;45(9):1743-56. doi: https://doi.org/10.1016/j.carbon.2007.05.011.
- Cao H, Wang C, Chen X, Hou J, Xiang Z, Shen Y, Han X. Inhibition of Wnt/β-catenin signaling suppresses myofibroblast differentiation of lung resident mesenchymal stem cells and pulmonary fibrosis. Sci Rep. 2018 Sep 11;8(1):13644. doi: 10.1038/s41598-018-28968-9.
- Chan JYW, Tsui JCC, Law PTW, So WKW, Leung DYP, Sham MMK, Tsui SKW, Chan CWH. Regulation of TLR4 in silica-induced inflammation: An underlying mechanism of silicosis. Int J Med Sci. 2018 Jun 14;15(10):986-991. doi: 10.7150/ijms.24715.
- Checa J, Aran JM. Airway Redox Homeostasis and Inflammation Gone Awry: From Molecular Pathogenesis to Emerging Therapeutics in Respiratory Pathology. Int J Mol Sci. 2020 Dec 7;21(23):9317. doi: 10.3390/ijms21239317.
- Chen CZ, Peng YX, Wang ZB, Fish PV, Kaar JL, Koepsel RR, Russell AJ, Lareu RR, Raghunath M. The Scar-in-a-Jar: studying potential antifibrotic compounds from the epigenetic to extracellular level in a single well. Br J Pharmacol. 2009 Nov;158(5):1196-209. doi: 10.1111/j.1476-5381.2009.00387.x.
- Chen YL, Zhang X, Bai J, Gai L, Ye XL, Zhang L, Xu Q, Zhang YX, Xu L, Li HP, Ding X. Sorafenib ameliorates bleomycin-induced pulmonary fibrosis: potential roles in the inhibition of epithelial-mesenchymal transition and fibroblast activation. Cell Death Dis. 2013 Jun 13;4(6):e665. doi: 10.1038/cddis.2013.154.
- Chen S, Yin R, Mutze K, Yu Y, Takenaka S, Königshoff M, Stoeger T. No involvement of alveolar macrophages in the initiation of carbon nanoparticle induced acute lung inflammation in mice. Part Fibre Toxicol. 2016 Jun 21;13(1):33. doi: 10.1186/s12989-016-0144-6.
- Cheresh P, Kim SJ, Tulasiram S, Kamp DW. Oxidative stress and pulmonary fibrosis. Biochim Biophys Acta. 2013 Jul;1832(7):1028-40. doi: 10.1016/j.bbadis.2012.11.021.
- Cho HY, Reddy SP, Yamamoto M, Kleeberger SR. The transcription factor NRF2 protects against pulmonary fibrosis. FASEB J. 2004 Aug;18(11):1258-60. doi: 10.1096/fj.03-1127fje.
- Denholm EM, Phan SH. Bleomycin binding sites on alveolar macrophages. J Leukoc Biol. 1990 Dec;48(6):519-23. doi: 10.1002/jlb.48.6.519.
- Ding M, Chen F, Shi X, Yucesoy B, Mossman B, Vallyathan V. Diseases caused by silica: mechanisms of injury and disease development. Int Immunopharmacol. 2002 Feb;2(2-3):173-82. doi: 10.1016/s1567-5769(01)00170-9.
- Dong J, Ma Q. Myofibroblasts and lung fibrosis induced by carbon nanotube exposure. Part Fibre Toxicol. 2016 Nov 4;13(1):60. doi: 10.1186/s12989-016-0172-2.
- Dong J, Ma Q. Type 2 Immune Mechanisms in Carbon Nanotube-Induced Lung Fibrosis. Front Immunol. 2018 May 22;9:1120. doi: 10.3389/fimmu.2018.01120.
- Dörger M, Münzing S, Allmeling AM, Messmer K, Krombach F. Differential responses of rat alveolar and peritoneal macrophages to man-made vitreous fibers in vitro. Environ Res. 2001 Mar;85(3):207-14. doi: 10.1006/enrs.2001.4234.
- Dostert C, Pétrilli V, Van Bruggen R, Steele C, Mossman BT, Tschopp J. Innate immune activation through Nalp3 inflammasome sensing of asbestos and silica. Science. 2008 May 2;320(5876):674-7. doi: 10.1126/science.1156995.
- Friedman SL. Fibrogenic cell reversion underlies fibrosis regression in liver. Proc Natl Acad Sci U S A. 2012 Jun 12;109(24):9230-1. doi: 10.1073/pnas.1206645109.
- Froudarakis M, Hatzimichael E, Kyriazopoulou L, Lagos K, Pappas P, Tzakos AG, Karavasilis V, Daliani D, Papandreou C, Briasoulis E. Revisiting bleomycin from pathophysiology to safe clinical use. Crit Rev Oncol Hematol. 2013 Jul;87(1):90-100. doi: 10.1016/j.critrevonc.2012.12.003.
- Fukuda Y, Ferrans VJ, Schoenberger CI, Rennard SI, Crystal RG. Patterns of pulmonary structural remodeling after experimental paraquat toxicity. The morphogenesis of intraalveolar fibrosis. Am J Pathol. 1985 Mar;118(3):452-75.
- Gasse P, Mary C, Guenon I, Noulin N, Charron S, Schnyder-Candrian S, Schnyder B, Akira S, Quesniaux VF, Lagente V, Ryffel B, Couillin I. IL-1R1/MyD88 signaling and the inflammasome are essential in pulmonary inflammation and fibrosis in mice. J Clin Invest. 2007 Dec;117(12):3786-99. doi: 10.1172/JCI32285.
- Gieseck RL 3rd, Wilson MS, Wynn TA. Type 2 immunity in tissue repair and fibrosis. Nat Rev Immunol. 2018 Jan;18(1):62-76. doi: 10.1038/nri.2017.90.
- Girtsman TA, Beamer CA, Wu N, Buford M, Holian A. IL-1R signalling is critical for regulation of multi-walled carbon nanotubes-induced acute lung inflammation in C57Bl/6 mice. Nanotoxicology. 2014 Feb;8(1):17-27. doi: 10.3109/17435390.2012.744110.
- Gosens I, Cassee FR, Zanella M, Manodori L, Brunelli A, Costa AL, Bokkers BG, de Jong WH, Brown D, Hristozov D, Stone V. Organ burden and pulmonary toxicity of nano-sized copper (II) oxide particles after short-term inhalation exposure. Nanotoxicology. 2016 Oct;10(8):1084-95. doi: 10.3109/17435390.2016.1172678.
- Guan R, Wang X, Zhao X, Song N, Zhu J, Wang J, Wang J, Xia C, Chen Y, Zhu D, Shen L. Emodin ameliorates bleomycin-induced pulmonary fibrosis in rats by suppressing epithelial-mesenchymal transition and fibroblast activation. Sci Rep. 2016 Oct 24;6:35696. doi: 10.1038/srep35696.
- Halappanavar S, van den Brule S, Nymark P, Gaté L, Seidel C, Valentino S, Zhernovkov V, Høgh Danielsen P, De Vizcaya A, Wolff H, Stöger T, Boyadziev A, Poulsen SS, Sørli JB, Vogel U. Adverse outcome pathways as a tool for the design of testing strategies to support the safety assessment of emerging advanced materials at the nanoscale. Part Fibre Toxicol. 2020 May 25;17(1):16. doi: 10.1186/s12989-020-00344-4.
- Halappanavar S, Nymark P, Krug HF, Clift MJD, Rothen-Rutishauser B, Vogel U. Non-Animal Strategies for Toxicity Assessment of Nanoscale Materials: Role of Adverse Outcome Pathways in the Selection of Endpoints. Small. 2021 Apr;17(15):e2007628. doi: 10.1002/smll.202007628.
- Hardie WD, Le Cras TD, Jiang K, Tichelaar JW, Azhar M, Korfhagen TR. Conditional expression of transforming growth factor-alpha in adult mouse lung causes pulmonary fibrosis. Am J Physiol Lung Cell Mol Physiol. 2004 Apr;286(4):L741-9. doi: 10.1152/ajplung.00208.2003.
- HARRIS H. Role of chemotaxis in inflammation. Physiol Rev. 1954 Jul;34(3):529-62. doi: 10.1152/physrev.1954.34.3.529.
- Hashimoto S, Gon Y, Takeshita I, Maruoka S, Horie T. IL-4 and IL-13 induce myofibroblastic phenotype of human lung fibroblasts through c-Jun NH2-terminal kinase-dependent pathway. J Allergy Clin Immunol. 2001 Jun;107(6):1001-8. doi: 10.1067/mai.2001.114702.
- He C, Larson-Casey JL, Gu L, Ryan AJ, Murthy S, Carter AB. Cu,Zn-Superoxide Dismutase-Mediated Redox Regulation of Jumonji Domain Containing 3 Modulates Macrophage Polarization and Pulmonary Fibrosis. Am J Respir Cell Mol Biol. 2016 Jul;55(1):58-71. doi: 10.1165/rcmb.2015-0183OC.
- Hinz B. Myofibroblasts. Exp Eye Res. 2016a Jan;142:56-70. doi: 10.1016/j.exer.2015.07.009.
- Hinz B. The role of myofibroblasts in wound healing. Curr Res Transl Med. 2016b Oct-Dec;64(4):171-177. doi: 10.1016/j.retram.2016.09.003.
- Hiraku Y, Guo F, Ma N, Yamada T, Wang S, Kawanishi S, Murata M. Multi-walled carbon nanotube induces nitrative DNA damage in human lung epithelial cells via HMGB1-RAGE interaction and Toll-like receptor 9 activation. Part Fibre Toxicol. 2016 Mar 29;13:16. doi: 10.1186/s12989-016-0127-7.
- Hu B, Phan SH. Myofibroblasts. Curr Opin Rheumatol. 2013 Jan;25(1):71-7. doi: 10.1097/BOR.0b013e32835b1352.
- Huaux F, Liu T, McGarry B, Ullenbruch M, Phan SH. Dual roles of IL-4 in lung injury and fibrosis. J Immunol. 2003 Feb 15;170(4):2083-92. doi: 10.4049/jimmunol.170.4.2083.
- Hung CF. Origin of Myofibroblasts in Lung Fibrosis. Current Tissue Microenvironment Reports. 2020;1(4):155-62. doi: 10.1007/s43152-020-00022-9.
- Jagiello K, Halappanavar S, Rybińska-Fryca A, Willliams A, Vogel U, Puzyn T. Transcriptomics-Based and AOP-Informed Structure-Activity Relationships to Predict Pulmonary Pathology Induced by Multiwalled Carbon Nanotubes. Small. 2021 Apr;17(15):e2003465. doi: 10.1002/smll.202003465.
- Jeong J, Garcia-Reyero N, Burgoon L, Perkins E, Park T, Kim C, Roh JY, Choi J. Development of Adverse Outcome Pathway for PPARγ Antagonism Leading to Pulmonary Fibrosis and Chemical Selection for Its Validation: ToxCast Database and a Deep Learning Artificial Neural Network Model-Based Approach. Chem Res Toxicol. 2019 Jun 17;32(6):1212-1222. doi: 10.1021/acs.chemrestox.9b00040.
- Kamp DW, Weitzman SA. Asbestosis: clinical spectrum and pathogenic mechanisms. Proc Soc Exp Biol Med. 1997 Jan;214(1):12-26. doi: 10.3181/00379727-214-44065.
- Kato S, Inui N, Hakamata A, Suzuki Y, Enomoto N, Fujisawa T, Nakamura Y, Watanabe H, Suda T. Changes in pulmonary endothelial cell properties during bleomycin-induced pulmonary fibrosis. Respir Res. 2018 Jun 26;19(1):127. doi: 10.1186/s12931-018-0831-y.
- Katzenstein AL, Myers JL. Idiopathic pulmonary fibrosis: clinical relevance of pathologic classification. Am J Respir Crit Care Med. 1998 Apr;157(4 Pt 1):1301-15. doi: 10.1164/ajrccm.157.4.9707039.
- Kikuchi N, Ishii Y, Morishima Y, Yageta Y, Haraguchi N, Itoh K, Yamamoto M, Hizawa N. Nrf2 protects against pulmonary fibrosis by regulating the lung oxidant level and Th1/Th2 balance. Respir Res. 2010 Mar 18;11(1):31. doi: 10.1186/1465-9921-11-31.
- Kim JE, Lim HT, Minai-Tehrani A, Kwon JT, Shin JY, Woo CG, Choi M, Baek J, Jeong DH, Ha YC, Chae CH, Song KS, Ahn KH, Lee JH, Sung HJ, Yu IJ, Beck GR Jr, Cho MH. Toxicity and clearance of intratracheally administered multiwalled carbon nanotubes from murine lung. J Toxicol Environ Health A. 2010;73(21-22):1530-43. doi: 10.1080/15287394.2010.511578.
- Kuhn C, McDonald JA. The roles of the myofibroblast in idiopathic pulmonary fibrosis. Ultrastructural and immunohistochemical features of sites of active extracellular matrix synthesis. Am J Pathol. 1991 May;138(5):1257-65.
- Labib S, Williams A, Yauk CL, Nikota JK, Wallin H, Vogel U, Halappanavar S. Nano-risk Science: application of toxicogenomics in an adverse outcome pathway framework for risk assessment of multi-walled carbon nanotubes. Part Fibre Toxicol. 2016 Mar 15;13:15. doi: 10.1186/s12989-016-0125-9.
- Lai X, Zhao H, Zhang Y, Guo K, Xu Y, Chen S, Zhang J. Intranasal Delivery of Copper Oxide Nanoparticles Induces Pulmonary Toxicity and Fibrosis in C57BL/6 mice. Sci Rep. 2018 Mar 14;8(1):4499. doi: 10.1038/s41598-018-22556-7.
- Landman ST, Dhaliwal I, Mackenzie CA, Martinu T, Steel A, Bosma KJ. Life-threatening bronchiolitis related to electronic cigarette use in a Canadian youth. CMAJ. 2019 Dec 2;191(48):E1321-E1331. doi: 10.1503/cmaj.191402.
- Lawson WE, Crossno PF, Polosukhin VV, Roldan J, Cheng DS, Lane KB, Blackwell TR, Xu C, Markin C, Ware LB, Miller GG, Loyd JE, Blackwell TS. Endoplasmic reticulum stress in alveolar epithelial cells is prominent in IPF: association with altered surfactant protein processing and herpesvirus infection. Am J Physiol Lung Cell Mol Physiol. 2008 Jun;294(6):L1119-26. doi: 10.1152/ajplung.00382.2007.
- Lawson WE, Cheng DS, Degryse AL, Tanjore H, Polosukhin VV, Xu XC, Newcomb DC, Jones BR, Roldan J, Lane KB, Morrisey EE, Beers MF, Yull FE, Blackwell TS. Endoplasmic reticulum stress enhances fibrotic remodeling in the lungs. Proc Natl Acad Sci U S A. 2011 Jun 28;108(26):10562-7. doi: 10.1073/pnas.1107559108.
- Lee CG, Homer RJ, Zhu Z, Lanone S, Wang X, Koteliansky V, Shipley JM, Gotwals P, Noble P, Chen Q, Senior RM, Elias JA. Interleukin-13 induces tissue fibrosis by selectively stimulating and activating transforming growth factor beta(1). J Exp Med. 2001 Sep 17;194(6):809-21. doi: 10.1084/jem.194.6.809.
- Li FJ, Surolia R, Li H, Wang Z, Liu G, Liu RM, Mirov SB, Athar M, Thannickal VJ, Antony VB. Low-dose cadmium exposure induces peribronchiolar fibrosis through site-specific phosphorylation of vimentin. Am J Physiol Lung Cell Mol Physiol. 2017 Jul 1;313(1):L80-L91. doi: 10.1152/ajplung.00087.2017.
- Li L, Mok H, Jhaveri P, Bonnen MD, Sikora AG, Eissa NT, Komaki RU, Ghebre YT. Anticancer therapy and lung injury: molecular mechanisms. Expert Rev Anticancer Ther. 2018 Oct;18(10):1041-1057. doi: 10.1080/14737140.2018.1500180.
- Li Y, Cao J. The impact of multi-walled carbon nanotubes (MWCNTs) on macrophages: contribution of MWCNT characteristics. Sci China Life Sci. 2018 Nov;61(11):1333-1351. doi: 10.1007/s11427-017-9242-3.
- Madill J, Aghdassi E, Arendt B, Hartman-Craven B, Gutierrez C, Chow CW, Allard J; University Health Network. Lung transplantation: does oxidative stress contribute to the development of bronchiolitis obliterans syndrome? Transplant Rev (Orlando). 2009a Apr;23(2):103-10. doi: 10.1016/j.trre.2009.01.003.
- Madill J, Aghdassi E, Arendt BM, Gutierrez C, Singer L, Chow CW, Keshavjee S, Allard JP. Oxidative stress and nutritional intakes in lung patients with bronchiolitis obliterans syndrome. Transplant Proc. 2009b Nov;41(9):3838-44. doi: 10.1016/j.transproceed.2009.04.012.
- McKleroy W, Lee TH, Atabai K. Always cleave up your mess: targeting collagen degradation to treat tissue fibrosis. Am J Physiol Lung Cell Mol Physiol. 2013 Jun 1;304(11):L709-21. doi: 10.1152/ajplung.00418.2012.
- Mercer RR, Hubbs AF, Scabilloni JF, Wang L, Battelli LA, Friend S, Castranova V, Porter DW. Pulmonary fibrotic response to aspiration of multi-walled carbon nanotubes. Part Fibre Toxicol. 2011 Jul 22;8:21. doi: 10.1186/1743-8977-8-21.
- Meyer KC. Pulmonary fibrosis, part I: epidemiology, pathogenesis, and diagnosis. Expert Rev Respir Med. 2017 May;11(5):343-359. doi: 10.1080/17476348.2017.1312346.
- Meziani L, Mondini M, Petit B, Boissonnas A, Thomas de Montpreville V, Mercier O, Vozenin MC, Deutsch E. CSF1R inhibition prevents radiation pulmonary fibrosis by depletion of interstitial macrophages. Eur Respir J. 2018 Mar 1;51(3):1702120. doi: 10.1183/13993003.02120-2017.
- Moeller A, Gilpin SE, Ask K, Cox G, Cook D, Gauldie J, Margetts PJ, Farkas L, Dobranowski J, Boylan C, O'Byrne PM, Strieter RM, Kolb M. Circulating fibrocytes are an indicator of poor prognosis in idiopathic pulmonary fibrosis. Am J Respir Crit Care Med. 2009 Apr 1;179(7):588-94. doi: 10.1164/rccm.200810-1534OC.
- Morgan DL, Jokinen MP, Johnson CL, Price HC, Gwinn WM, Bousquet RW, Flake GP. Chemical Reactivity and Respiratory Toxicity of the α-Diketone Flavoring Agents: 2,3-Butanedione, 2,3-Pentanedione, and 2,3-Hexanedione. Toxicol Pathol. 2016 Jul;44(5):763-83. doi: 10.1177/0192623316638962.
- Mossman BT, Churg A. Mechanisms in the pathogenesis of asbestosis and silicosis. Am J Respir Crit Care Med. 1998 May;157(5 Pt 1):1666-80. doi: 10.1164/ajrccm.157.5.9707141.
- Murthy S, Larson-Casey JL, Ryan AJ, He C, Kobzik L, Carter AB. Alternative activation of macrophages and pulmonary fibrosis are modulated by scavenger receptor, macrophage receptor with collagenous structure. FASEB J. 2015 Aug;29(8):3527-36. doi: 10.1096/fj.15-271304.
- Nguyen T, Nioi P, Pickett CB. The Nrf2-antioxidant response element signaling pathway and its activation by oxidative stress. J Biol Chem. 2009 May 15;284(20):13291-5. doi: 10.1074/jbc.R900010200.
- Nikota J, Williams A, Yauk CL, Wallin H, Vogel U, Halappanavar S. Meta-analysis of transcriptomic responses as a means to identify pulmonary disease outcomes for engineered nanomaterials. Part Fibre Toxicol. 2016 May 11;13(1):25. doi: 10.1186/s12989-016-0137-5.
- Nikota J, Banville A, Goodwin LR, Wu D, Williams A, Yauk CL, Wallin H, Vogel U, Halappanavar S. Stat-6 signaling pathway and not Interleukin-1 mediates multi-walled carbon nanotube-induced lung fibrosis in mice: insights from an adverse outcome pathway framework. Part Fibre Toxicol. 2017 Sep 13;14(1):37. doi: 10.1186/s12989-017-0218-0.
- National Institute for Occupational Safety and Health. Current Intelligence Bulletin 65: Occupational Exposure to Carbon Nanotubes and Nanofibers. Publication No. 2013-145. Cincinnati, OH, USA: National Institute for Occupational Safety and Health, Centers for Disease Control and Prevention, Department of Health and Human Services (DHHS); 2013. http://www.cdc.gov/niosh/docs/2013-145/pdfs/2013-145.pdf.
- Ortiz LA, Lasky J, Hamilton RF Jr, Holian A, Hoyle GW, Banks W, Peschon JJ, Brody AR, Lungarella G, Friedman M. Expression of TNF and the necessity of TNF receptors in bleomycin-induced lung injury in mice. Exp Lung Res. 1998 Nov-Dec;24(6):721-43. doi: 10.3109/01902149809099592.
- Park SJ, Im DS. Deficiency of Sphingosine-1-Phosphate Receptor 2 (S1P2) Attenuates Bleomycin-Induced Pulmonary Fibrosis. Biomol Ther (Seoul). 2019 May 1;27(3):318-326. doi: 10.4062/biomolther.2018.131.
- Petri B, Sanz MJ. Neutrophil chemotaxis. Cell Tissue Res. 2018 Mar;371(3):425-436. doi: 10.1007/s00441-017-2776-8.
- Phelps DS, Umstead TM, Mejia M, Carrillo G, Pardo A, Selman M. Increased surfactant protein-A levels in patients with newly diagnosed idiopathic pulmonary fibrosis. Chest. 2004 Feb;125(2):617-25. doi: 10.1378/chest.125.2.617.
- Piguet PF, Collart MA, Grau GE, Kapanci Y, Vassalli P. Tumor necrosis factor/cachectin plays a key role in bleomycin-induced pneumopathy and fibrosis. J Exp Med. 1989 Sep 1;170(3):655-63. doi: 10.1084/jem.170.3.655.
- Poland CA, Duffin R, Kinloch I, Maynard A, Wallace WA, Seaton A, Stone V, Brown S, Macnee W, Donaldson K. Carbon nanotubes introduced into the abdominal cavity of mice show asbestos-like pathogenicity in a pilot study. Nat Nanotechnol. 2008 Jul;3(7):423-8. doi: 10.1038/nnano.2008.111.
- Porter DW, Hubbs AF, Mercer RR, Wu N, Wolfarth MG, Sriram K, Leonard S, Battelli L, Schwegler-Berry D, Friend S, Andrew M, Chen BT, Tsuruoka S, Endo M, Castranova V. Mouse pulmonary dose- and time course-responses induced by exposure to multi-walled carbon nanotubes. Toxicology. 2010 Mar 10;269(2-3):136-47. doi: 10.1016/j.tox.2009.10.017.
- Porter DW, Hubbs AF, Chen BT, McKinney W, Mercer RR, Wolfarth MG, Battelli L, Wu N, Sriram K, Leonard S, Andrew M, Willard P, Tsuruoka S, Endo M, Tsukada T, Munekane F, Frazer DG, Castranova V. Acute pulmonary dose-responses to inhaled multi-walled carbon nanotubes. Nanotoxicology. 2013 Nov;7(7):1179-94. doi: 10.3109/17435390.2012.719649.
- Rabolli V, Badissi AA, Devosse R, Uwambayinema F, Yakoub Y, Palmai-Pallag M, Lebrun A, De Gussem V, Couillin I, Ryffel B, Marbaix E, Lison D, Huaux F. The alarmin IL-1α is a master cytokine in acute lung inflammation induced by silica micro- and nanoparticles. Part Fibre Toxicol. 2014 Dec 13;11:69. doi: 10.1186/s12989-014-0069-x.
- Rahman L, Jacobsen NR, Aziz SA, Wu D, Williams A, Yauk CL, White P, Wallin H, Vogel U, Halappanavar S. Multi-walled carbon nanotube-induced genotoxic, inflammatory and pro-fibrotic responses in mice: Investigating the mechanisms of pulmonary carcinogenesis. Mutat Res Genet Toxicol Environ Mutagen. 2017 Nov;823:28-44. doi: 10.1016/j.mrgentox.2017.08.005.
- Rahman L, Williams A, Gelda K, Nikota J, Wu D, Vogel U, Halappanavar S. 21st Century Tools for Nanotoxicology: Transcriptomic Biomarker Panel and Precision-Cut Lung Slice Organ Mimic System for the Assessment of Nanomaterial-Induced Lung Fibrosis. Small. 2020 Sep;16(36):e2000272. doi: 10.1002/smll.202000272.
- Re SL, Giordano G, Yakoub Y, Devosse R, Uwambayinema F, Couillin I, Ryffel B, Marbaix E, Lison D, Huaux F. Uncoupling between inflammatory and fibrotic responses to silica: evidence from MyD88 knockout mice. PLoS One. 2014 Jul 22;9(7):e99383. doi: 10.1371/journal.pone.0099383.
- Redente EF, Jacobsen KM, Solomon JJ, Lara AR, Faubel S, Keith RC, Henson PM, Downey GP, Riches DW. Age and sex dimorphisms contribute to the severity of bleomycin-induced lung injury and fibrosis. Am J Physiol Lung Cell Mol Physiol. 2011 Oct;301(4):L510-8. doi: 10.1152/ajplung.00122.2011.
- Redente EF, Keith RC, Janssen W, Henson PM, Ortiz LA, Downey GP, Bratton DL, Riches DW. Tumor necrosis factor-α accelerates the resolution of established pulmonary fibrosis in mice by targeting profibrotic lung macrophages. Am J Respir Cell Mol Biol. 2014 Apr;50(4):825-37. doi: 10.1165/rcmb.2013-0386OC.
- Richeldi L, Collard HR, Jones MG. Idiopathic pulmonary fibrosis. Lancet. 2017 May 13;389(10082):1941-1952. doi: 10.1016/S0140-6736(17)30866-8.
- Rock JR, Barkauskas CE, Cronce MJ, Xue Y, Harris JR, Liang J, Noble PW, Hogan BL. Multiple stromal populations contribute to pulmonary fibrosis without evidence for epithelial to mesenchymal transition. Proc Natl Acad Sci U S A. 2011 Dec 27;108(52):E1475-83. doi: 10.1073/pnas.1117988108.
- Roy R, Singh SK, Das M, Tripathi A, Dwivedi PD. Toll-like receptor 6 mediated inflammatory and functional responses of zinc oxide nanoparticles primed macrophages. Immunology. 2014 Jul;142(3):453-64. doi: 10.1111/imm.12276.
- Rydman EM, Ilves M, Vanhala E, Vippola M, Lehto M, Kinaret PA, Pylkkänen L, Happo M, Hirvonen MR, Greco D, Savolainen K, Wolff H, Alenius H. A Single Aspiration of Rod-like Carbon Nanotubes Induces Asbestos-like Pulmonary Inflammation Mediated in Part by the IL-1 Receptor. Toxicol Sci. 2015 Sep;147(1):140-55. doi: 10.1093/toxsci/kfv112.
- Schremmer I, Brik A, Weber DG, Rosenkranz N, Rostek A, Loza K, Brüning T, Johnen G, Epple M, Bünger J, Westphal GA. Kinetics of chemotaxis, cytokine, and chemokine release of NR8383 macrophages after exposure to inflammatory and inert granular insoluble particles. Toxicol Lett. 2016 Nov 30;263:68-75. doi: 10.1016/j.toxlet.2016.08.014.
- Sempowski GD, Beckmann MP, Derdak S, Phipps RP. Subsets of murine lung fibroblasts express membrane-bound and soluble IL-4 receptors. Role of IL-4 in enhancing fibroblast proliferation and collagen synthesis. J Immunol. 1994 Apr 1;152(7):3606-14.
- Shao DD, Suresh R, Vakil V, Gomer RH, Pilling D. Pivotal Advance: Th-1 cytokines inhibit, and Th-2 cytokines promote fibrocyte differentiation. J Leukoc Biol. 2008 Jun;83(6):1323-33. doi: 10.1189/jlb.1107782.
- Sisson TH, Mendez M, Choi K, Subbotina N, Courey A, Cunningham A, Dave A, Engelhardt JF, Liu X, White ES, Thannickal VJ, Moore BB, Christensen PJ, Simon RH. Targeted injury of type II alveolar epithelial cells induces pulmonary fibrosis. Am J Respir Crit Care Med. 2010 Feb 1;181(3):254-63. doi: 10.1164/rccm.200810-1615OC.
- Stahl M, Schupp J, Jäger B, Schmid M, Zissel G, Müller-Quernheim J, Prasse A. Lung collagens perpetuate pulmonary fibrosis via CD204 and M2 macrophage activation. PLoS One. 2013 Nov 20;8(11):e81382. doi: 10.1371/journal.pone.0081382.
- Strieter RM, Mehrad B. New mechanisms of pulmonary fibrosis. Chest. 2009 Nov;136(5):1364-1370. doi: 10.1378/chest.09-0510.
- Tashiro J, Rubio GA, Limper AH, Williams K, Elliot SJ, Ninou I, Aidinis V, Tzouvelekis A, Glassberg MK. Exploring Animal Models That Resemble Idiopathic Pulmonary Fibrosis. Front Med (Lausanne). 2017 Jul 28;4:118. doi: 10.3389/fmed.2017.00118.
- Thannickal VJ, Toews GB, White ES, Lynch JP 3rd, Martinez FJ. Mechanisms of pulmonary fibrosis. Annu Rev Med. 2004;55:395-417. doi: 10.1146/annurev.med.55.091902.103810.
- Todd NW, Luzina IG, Atamas SP. Molecular and cellular mechanisms of pulmonary fibrosis. Fibrogenesis Tissue Repair. 2012 Jul 23;5(1):11. doi: 10.1186/1755-1536-5-11.
- Ueha S, Shand FH, Matsushima K. Cellular and molecular mechanisms of chronic inflammation-associated organ fibrosis. Front Immunol. 2012 Apr 10;3:71. doi: 10.3389/fimmu.2012.00071.
- Uhal BD, Joshi I, Hughes WF, Ramos C, Pardo A, Selman M. Alveolar epithelial cell death adjacent to underlying myofibroblasts in advanced fibrotic human lung. Am J Physiol. 1998 Dec;275(6):L1192-9. doi: 10.1152/ajplung.1998.275.6.L1192.
- Umbright C, Sellamuthu R, Roberts JR, Young SH, Richardson D, Schwegler-Berry D, McKinney W, Chen B, Gu JK, Kashon M, Joseph P. Pulmonary toxicity and global gene expression changes in response to sub-chronic inhalation exposure to crystalline silica in rats. J Toxicol Environ Health A. 2017;80(23-24):1349-1368. doi: 10.1080/15287394.2017.1384773.
- Veith C, Boots AW, Idris M, van Schooten FJ, van der Vliet A. Redox Imbalance in Idiopathic Pulmonary Fibrosis: A Role for Oxidant Cross-Talk Between NADPH Oxidase Enzymes and Mitochondria. Antioxid Redox Signal. 2019 Nov 10;31(14):1092-1115. doi: 10.1089/ars.2019.7742.
- Wan R, Mo Y, Zhang Z, Jiang M, Tang S, Zhang Q. Cobalt nanoparticles induce lung injury, DNA damage and mutations in mice. Part Fibre Toxicol. 2017 Sep 18;14(1):38. doi: 10.1186/s12989-017-0219-z.
- Ward PA. Acute lung injury: how the lung inflammatory response works. Eur Respir J Suppl. 2003 Sep;44:22s-23s. doi: 10.1183/09031936.03.00000703a.
- Williams K, Roman J. Studying human respiratory disease in animals--role of induced and naturally occurring models. J Pathol. 2016 Jan;238(2):220-32. doi: 10.1002/path.4658.
- Williamson JD, Sadofsky LR, Hart SP. The pathogenesis of bleomycin-induced lung injury in animals and its applicability to human idiopathic pulmonary fibrosis. Exp Lung Res. 2015 Mar;41(2):57-73. doi: 10.3109/01902148.2014.979516.
- Wilson MS, Wynn TA. Pulmonary fibrosis: pathogenesis, etiology and regulation. Mucosal Immunol. 2009 Mar;2(2):103-21. doi: 10.1038/mi.2008.85.
- Wynn TA. Fibrotic disease and the T(H)1/T(H)2 paradigm. Nat Rev Immunol. 2004 Aug;4(8):583-94. doi: 10.1038/nri1412.
- Wynn TA, Ramalingam TR. Mechanisms of fibrosis: therapeutic translation for fibrotic disease. Nat Med. 2012 Jul 6;18(7):1028-40. doi: 10.1038/nm.2807.
- Yang H, Rivera Z, Jube S, Nasu M, Bertino P, Goparaju C, Franzoso G, Lotze MT, Krausz T, Pass HI, Bianchi ME, Carbone M. Programmed necrosis induced by asbestos in human mesothelial cells causes high-mobility group box 1 protein release and resultant inflammation. Proc Natl Acad Sci U S A. 2010 Jul 13;107(28):12611-6. doi: 10.1073/pnas.1006542107.
- Yates CC, Hebda P, Wells A. Skin wound healing and scarring: fetal wounds and regenerative restitution. Birth Defects Res C Embryo Today. 2012 Dec;96(4):325-33. doi: 10.1002/bdrc.21024.
- Zeidler-Erdely PC, Battelli LA, Stone S, Chen BT, Frazer DG, Young SH, Erdely A, Kashon ML, Andrews R, Antonini JM. Short-term inhalation of stainless steel welding fume causes sustained lung toxicity but no tumorigenesis in lung tumor susceptible A/J mice. Inhal Toxicol. 2011 Feb;23(2):112-20. doi: 10.3109/08958378.2010.548838.
- Zemans RL, Colgan SP, Downey GP. Transepithelial migration of neutrophils: mechanisms and implications for acute lung injury. Am J Respir Cell Mol Biol. 2009 May;40(5):519-35. doi: 10.1165/rcmb.2008-0348TR.
- Zhu Z, Homer RJ, Wang Z, Chen Q, Geba GP, Wang J, Zhang Y, Elias JA. Pulmonary expression of interleukin-13 causes inflammation, mucus hypersecretion, subepithelial fibrosis, physiologic abnormalities, and eotaxin production. J Clin Invest. 1999 Mar;103(6):779-88. doi: 10.1172/JCI5909.
- Zhu W, von dem Bussche A, Yi X, Qiu Y, Wang Z, Weston P, Hurt RH, Kane AB, Gao H. Nanomechanical mechanism for lipid bilayer damage induced by carbon nanotubes confined in intracellular vesicles. Proc Natl Acad Sci U S A. 2016 Nov 1;113(44):12374-12379. doi: 10.1073/pnas.1605030113.
- Zisman DA, Keane MP, Belperio JA, Strieter RM, Lynch JP 3rd. Pulmonary fibrosis. Methods Mol Med. 2005;117:3-44. doi: 10.1385/1-59259-940-0:003.